mir100-2 (ZFIN:ZDB-MIRNAG-090929-109)
GO-CAM causal activity model. Organism: Danio rerio.

Annotated activities:
- mir100-2 acts causally upstream of or within response to vitamin D [direct assay: PMID 24650217]